tyrphostin AG 1024
organism not stated, Comparative Toxicogenomics Database, MeSH C447031

Tyrphostin AG 1024 results in decreased activity of protein:
- IGF1R (PMID 19751734)
